Organism: Treponema pallidum subsp. pallidum (strain SS14)

Member: Elongation factor P, gene efp (TPASS_0525), UniProt B2S3B8
  Location: Cytoplasm
  Function: Involved in peptide bond synthesis. Stimulates efficient translation and peptide-bond synthesis on native or reconstituted 70S ribosomes in vitro. Probably functions indirectly by altering the affinity of the ribosome for aminoacyl-tRNA, thus increasing their reactivity as acceptors for peptidyl transferase.
  Evidence for the pathway: by sequence model

Pathway: polypeptide chain elongation (protein biosynthesis) in Treponema pallidum subsp. pallidum (strain SS14).
